Caption: Leptin binds to LepRb and activates the PI3K/Akt signaling pathway. Activating LepRb also stimulates the MAPK-signaling pathway. Both pathways promote neuroprotection, cell survival, and proliferation. The stimulation of PI3K/Akt decreases GSK-3β activity by phosphorylating GSK-3, promoting the expression of cell proliferation genes. Activation of the LepRb leads to CREB phosphorylation and initiation of CREB-dependent transcription, which also enhances cell proliferation genes. CREB cAMP response element-binding protein
Paper: Leptin in depression: a potential therapeutic target. Tongtong Ge, et al. Cell Death Dis. 2018 Nov;9(11):1096. PMC6203758, Fig. 2
Pathway figure: Leptin activates multiple signaling pathways
